Divergent BMP signaling pathways controlling transcriptional and cytoskeletal responses
Inductive specification and axonal orientation of spinal neurons mediated by divergent bone morphogenetic protein signaling pathways. Jeanette C Perron, et al. Neural Dev. 2011;6:36-36. PMC3227570, F9

Model of divergent BMP signaling pathways controlling transcriptional and cytoskeletal responses. The distinct responses of dI neurons to BMP7 (neural induction and axon orientation) occur through independent pathways. The neural specification pathway, activated by both BMP7 and BMP6, at 'high' concentrations, leads to stimulation of the Smad cascade and induction of target genes. This signaling pathway requires the kinase activity of type I BMP receptors but appears not to depend on specific type II BMP receptors. The chemotropic response of dI neurons, axon orientation and growth cone collapse, is evoked by BMP7 but not BMP6, is activated at low concentrations of agonist and is not dependent on type I BMP receptor activity. Rather, this path involves PI3K-dependent signaling mechanisms and may be initiated through recruitment of a specific type II receptor pair selectively by BMP7.

Automatic matches of the figure's words to Mus musculus gene names (unchecked): Bmp6, Bmp7, Smad4
